enviPath rule 1-Amino-2-unsubstituted aromatic + 1-Amide-2-unsubstituted aromatic > vic-Dihydroxyaromatic + Amine + vic-Dihydroxyaromatic + Amide: [H][c:2](:[c:7]):[c:1](:[c:6])-[#7;!$(NC(N)=O)!$(N(C=O)c1ccccc1C):5](-[#1,#6:9])-[#1,#6:10]>>[#8]-[c:1](:[c:6]):[c:2](-[#8]):[c:7].[#1,#6:10]-[#7:5]-[#1,#6:9]

[H][c:2](:[c:7]):[c:1](:[c:6])-[#7;!$(NC(N)=O)!$(N(C=O)c1ccccc1C):5](-[#1,#6:9])-[#1,#6:10]
[$(Nc1ccc(Cl)cc1Cl),$(c1ccncc1),$(C-,=C-,=C(-,=[*,#1])c1ccccc1)]
[#8]-[c:1](:[c:6]):[c:2](-[#8]):[c:7].[#1,#6:10]-[#7:5]-[#1,#6:9]
[$(Oc1cc(:[c,n,o,s])c(:[c,n,o,s])cc1O)]